Relations of Homo sapiens ARPP21 in Comparative Toxicogenomics Database, through Pathway Commons
Pathway Commons computed the links between genes from records about chemicals. Many just mean that two genes share a chemical or a treatment in the cited papers.

ARPP21 has its expression controlled by PPARA [PMID 19710929].
ARPP21 is affected by 4,4'-sulfonyldiphenol [PMID 30616060, 31601247]; AM-251 [PMID 16500647]; CGP 52608 [PMID 28238834]; N-methyl-4-phenylpyridinium [PMID 24810058]; aflatoxin B1 [PMID 27153756, 28458013, 30157460]; all-trans-retinoic acid [PMID 23724009]; beauvericin [PMID 29203277]; benzo[a]pyrene [PMID 27901495]; bisphenol A [PMID 31601247]; cadmium atom [PMID 35301059]; pirinixic acid [PMID 19710929]; rotenone [PMID 29955902]; sodium arsenite [PMID 28589171]; testosterone [PMID 33359661].
ARPP21 is in a complex with RORA.